2,3-bis-O-geranylgeranyl-sn-glycero-phospholipid reductase
Rhea reaction RHEA:36159

Enzyme classification: EC 1.3.7.11, 2,3-bis-O-geranylgeranyl-sn-glycero-phospholipid reductase
Equation: 2,3-bis-O-(phytanyl)-sn-glycerol 1-phosphate + 8 oxidized 2[4Fe-4S]-[ferredoxin] = 2,3-bis-O-(geranylgeranyl)-sn-glycerol 1-phosphate + 8 reduced 2[4Fe-4S]-[ferredoxin] + 16 H(+)
Left side:
- 2,3-bis-O-(phytanyl)-sn-glycerol 1-phosphate [2,3-bis-O-phytanyl-sn-glycerol 1-phosphate(2−)]: CHEBI:73125; formula C43H87O6P, charge -2; SMILES CC(C)CCC[C@@H](C)CCC[C@@H](C)CCC[C@@H](C)CCOC[C@@H](COP(=O)([O-])[O-])OCC[C@H](C)CCC[C@H](C)CCC[C@H](C)CCCC(C)C
- 8 x oxidized 2[4Fe-4S]-[ferredoxin]: GENERIC:10004; reactive part [4Fe-4S](2+) cluster (CHEBI:33722, position 1); reactive part [4Fe-4S](2+) cluster (CHEBI:33722, position 2)
Right side:
- 2,3-bis-O-(geranylgeranyl)-sn-glycerol 1-phosphate [2,3-bis-O-(geranylgeranyl)-sn-glycerol 1-phosphate(2−)]: CHEBI:58837; formula C43H71O6P, charge -2; SMILES CC(C)=CCC/C(C)=C/CC/C(C)=C/CC/C(C)=C/COC[C@@H](COP(=O)([O-])[O-])OC/C=C(\C)CC/C=C(\C)CC/C=C(\C)CCC=C(C)C
- 8 x reduced 2[4Fe-4S]-[ferredoxin]: GENERIC:10002; reactive part [4Fe-4S](1+) cluster (CHEBI:33723, position 1); reactive part [4Fe-4S](1+) cluster (CHEBI:33723, position 2)
- 16 x H(+) [hydron]: CHEBI:15378; formula H, charge 1; SMILES [H+]
Reaction SMILES (left to right): CC(C)CCC[C@@H](C)CCC[C@@H](C)CCC[C@@H](C)CCOC[C@@H](COP(=O)([O-])[O-])OCC[C@H](C)CCC[C@H](C)CCC[C@H](C)CCCC(C)C.[SH]12[Fe]3[SH]4[Fe]1[SH]1[Fe+]2[SH]3[Fe+]41.[SH]12[Fe]3[SH]4[Fe]1[SH]1[Fe+]2[SH]3[Fe+]41.[SH]12[Fe]3[SH]4[Fe]1[SH]1[Fe+]2[SH]3[Fe+]41.[SH]12[Fe]3[SH]4[Fe]1[SH]1[Fe+]2[SH]3[Fe+]41.[SH]12[Fe]3[SH]4[Fe]1[SH]1[Fe+]2[SH]3[Fe+]41.[SH]12[Fe]3[SH]4[Fe]1[SH]1[Fe+]2[SH]3[Fe+]41.[SH]12[Fe]3[SH]4[Fe]1[SH]1[Fe+]2[SH]3[Fe+]41.[SH]12[Fe]3[SH]4[Fe]1[SH]1[Fe+]2[SH]3[Fe+]41.[SH]12[Fe]3[SH]4[Fe]1[SH]1[Fe+]2[SH]3[Fe+]41.[SH]12[Fe]3[SH]4[Fe]1[SH]1[Fe+]2[SH]3[Fe+]41.[SH]12[Fe]3[SH]4[Fe]1[SH]1[Fe+]2[SH]3[Fe+]41.[SH]12[Fe]3[SH]4[Fe]1[SH]1[Fe+]2[SH]3[Fe+]41.[SH]12[Fe]3[SH]4[Fe]1[SH]1[Fe+]2[SH]3[Fe+]41.[SH]12[Fe]3[SH]4[Fe]1[SH]1[Fe+]2[SH]3[Fe+]41.[SH]12[Fe]3[SH]4[Fe]1[SH]1[Fe+]2[SH]3[Fe+]41.[SH]12[Fe]3[SH]4[Fe]1[SH]1[Fe+]2[SH]3[Fe+]41>>CC(C)=CCC/C(C)=C/CC/C(C)=C/CC/C(C)=C/COC[C@@H](COP(=O)([O-])[O-])OC/C=C(\C)CC/C=C(\C)CC/C=C(\C)CCC=C(C)C.[SH]12[Fe]3[SH]4[Fe]1[SH]1[Fe]2[SH]3[Fe+]41.[SH]12[Fe]3[SH]4[Fe]1[SH]1[Fe]2[SH]3[Fe+]41.[SH]12[Fe]3[SH]4[Fe]1[SH]1[Fe]2[SH]3[Fe+]41.[SH]12[Fe]3[SH]4[Fe]1[SH]1[Fe]2[SH]3[Fe+]41.[SH]12[Fe]3[SH]4[Fe]1[SH]1[Fe]2[SH]3[Fe+]41.[SH]12[Fe]3[SH]4[Fe]1[SH]1[Fe]2[SH]3[Fe+]41.[SH]12[Fe]3[SH]4[Fe]1[SH]1[Fe]2[SH]3[Fe+]41.[SH]12[Fe]3[SH]4[Fe]1[SH]1[Fe]2[SH]3[Fe+]41.[SH]12[Fe]3[SH]4[Fe]1[SH]1[Fe]2[SH]3[Fe+]41.[SH]12[Fe]3[SH]4[Fe]1[SH]1[Fe]2[SH]3[Fe+]41.[SH]12[Fe]3[SH]4[Fe]1[SH]1[Fe]2[SH]3[Fe+]41.[SH]12[Fe]3[SH]4[Fe]1[SH]1[Fe]2[SH]3[Fe+]41.[SH]12[Fe]3[SH]4[Fe]1[SH]1[Fe]2[SH]3[Fe+]41.[SH]12[Fe]3[SH]4[Fe]1[SH]1[Fe]2[SH]3[Fe+]41.[SH]12[Fe]3[SH]4[Fe]1[SH]1[Fe]2[SH]3[Fe+]41.[SH]12[Fe]3[SH]4[Fe]1[SH]1[Fe]2[SH]3[Fe+]41.[H+].[H+].[H+].[H+].[H+].[H+].[H+].[H+].[H+].[H+].[H+].[H+].[H+].[H+].[H+].[H+]
Status: approved, chemically balanced.
Cross-references: MetaCyc RXN-14399; KEGG R10331
Specific form of: a 2,3-bis-O-phytanyl-sn-glycerol 1-phospholipid + 8 oxidized 2[4Fe-4S]-[ferredoxin] = a 2,3-bis-O-(geranylgeranyl)-sn-glycerol 1-phospholipid + 8 reduced 2[4Fe-4S]-[ferredoxin] + 16 H(+) (RHEA:54324); 2,3-bis-O-(phytanyl)-sn-glycerol 1-phosphate + 8 A = 2,3-bis-O-(geranylgeranyl)-sn-glycerol 1-phosphate + 8 AH2 (RHEA:64368)

Enzymes curated in Swiss-Prot (12 proteins, 11 organisms):
- Methanocella arvoryzae (strain DSM 22066 / NBRC 105507 / MRE50): UNCMA_10520, Digeranylgeranylglycerophospholipid reductase (Q0W349; physiological direction right-to-left; by sequence model)
- Methanococcoides burtonii (strain DSM 6242 / NBRC 107633 / OCM 468 / ACE-M): Mbur_1308, Digeranylgeranylglycerophospholipid reductase 2 (Q12WF0; physiological direction right-to-left; by sequence model); Mbur_0369, Digeranylgeranylglycerophospholipid reductase 1 (Q12YW2; physiological direction right-to-left; by sequence model)
- Methanocorpusculum labreanum (strain ATCC 43576 / DSM 4855 / Z): Mlab_0431, Digeranylgeranylglycerophospholipid reductase (A2SQK1; physiological direction right-to-left; by sequence model)
- Methanoculleus marisnigri (strain ATCC 35101 / DSM 1498 / JR1): Memar_0506, Digeranylgeranylglycerophospholipid reductase (A3CST9; physiological direction right-to-left; by sequence model)
- Methanoregula boonei (strain DSM 21154 / JCM 14090 / 6A8): Mboo_1945, Digeranylgeranylglycerophospholipid reductase (A7I9P9; physiological direction right-to-left; by sequence model)
- Methanosarcina acetivorans (strain ATCC 35395 / DSM 2834 / JCM 12185 / C2A): MA_1484, Digeranylgeranylglycerophospholipid reductase (Q8TQQ6; physiological direction right-to-left; curator inference; PMID:24214941)
- Methanosarcina barkeri (strain Fusaro / DSM 804): Mbar_A3422, Digeranylgeranylglycerophospholipid reductase (Q465Z7; physiological direction right-to-left; by sequence model)
- Methanosarcina mazei (strain ATCC BAA-159 / DSM 3647 / Goe1 / Go1 / JCM 11833 / OCM 88) (Methanosarcina frisia): MM_2499, Digeranylgeranylglycerophospholipid reductase (Q8PU50; physiological direction right-to-left; by sequence model)
- Methanosphaerula palustris (strain ATCC BAA-1556 / DSM 19958 / E1-9c): Mpal_0962, Digeranylgeranylglycerophospholipid reductase (B8GGQ9; physiological direction right-to-left; by sequence model)
- Methanospirillum hungatei JF-1 (strain ATCC 27890 / DSM 864 / NBRC 100397 / JF-1): Mhun_1123, Digeranylgeranylglycerophospholipid reductase (Q2FUA4; physiological direction right-to-left; by sequence model)
- Methanothrix thermoacetophila (strain DSM 6194 / JCM 14653 / NBRC 101360 / PT) (Methanosaeta thermophila): Mthe_0044, Digeranylgeranylglycerophospholipid reductase (A0B573; physiological direction right-to-left; by sequence model)

Literature: PMID:17288560, PMID:18375567, PMID:24214941
